Curated chemical-gene interactions, Comparative Toxicogenomics Database
Organism: Rattus norvegicus

Interactions in context:
- the compound promotes the reaction [Re 80 inhibits the reaction [dinitrophenyl-human serum albumin conjugate results in increased expression of IL4 protein]] (PMID 11233995)
- the compound promotes the reaction [tamibarotene inhibits the reaction [dinitrophenyl-human serum albumin conjugate results in increased expression of IL4 protein]] (PMID 11233995)

Compound: HX 600 (MeSH C104181)
